Data on one enzyme class from the literature (BRENDA)

Xing, M.; Wei, Y.; Zhou, Y.; Zhang, J.; Lin, L.; Hu, Y.; Hua, G.; N. Nanjaraj Urs, A.; Liu, D.; Wang, F.; Guo, C.; Tong, Y.; Li, M.; Liu, Y.; Ang, E.; Zhao, H.; Yuchi, Z.; Zhang, Y. Radical-mediated C-S bond cleavage in C2 sulfonate degradation by anaerobic bacteria (2019), Nat. Commun., 10, 1609 .
Organisms: Bilophila wadsworthia, Bilophila wadsworthia 3_1_6
Natural substrates and products: 2-sulfoacetaldehyde + NADH + H+ -> isethionate + NAD+ [Bilophila wadsworthia, Bilophila wadsworthia 3_1_6]
Function: physiological function (involved in taurine degradation in human gut. TauF catalyzes NADH-dependent reduction of sulfoacetaldehyde, generating isethionate that is subsequently cleaved by sulfonate C-S lyase IseG) [Bilophila wadsworthia]

Peck, S.C.; Denger, K.; Burrichter, A.; Irwin, S.M.; Balskus, E.P.; Schleheck, D. A glycyl radical enzyme enables hydrogen sulfide production by the human intestinal bacterium Bilophila wadsworthia (2019), Proc. Natl. Acad. Sci. USA, 116, 3171-3176 .
Organisms: Bilophila wadsworthia, Bilophila wadsworthia 3_1_6
Natural substrates and products: 2-sulfoacetaldehyde + NADH + H+ -> isethionate + NAD+ [Bilophila wadsworthia, Bilophila wadsworthia 3_1_6]; no substrate: acetaldehyde [Bilophila wadsworthia, Bilophila wadsworthia 3_1_6]
Function: physiological function (in the taurine desulfonation pathway, an initial deamination of taurine to sulfoacetaldehyde by a taurine:pyruvate aminotransferase is followed by reduction of sulfoacetaldehyde to isethionate (2-hydroxyethanesulfonate) by NADH-dependent reductase SarD. Isethionate is then cleaved to sulfite and acetaldehyde by glycyl radical enzyme isethionate sulfite-lyase IslA) [Bilophila wadsworthia]

Zhou, Y.; Wei, Y.; Nanjaraj Urs, A.N.; Lin, L.; Xu, T.; Hu, Y.; Ang, E.L.; Zhao, H.; Yuchi, Z.; Zhang, Y. Identification and characterization of a new sulfoacetaldehyde reductase from the human gut bacterium Bifidobacterium kashiwanohense (2019), Biosci. Rep., 39, BSR20190715 .
Organisms: Bifidobacterium catenulatum subsp. kashiwanohense, Bifidobacterium catenulatum subsp. kashiwanohense PV20-2, Bilophila wadsworthia, Bilophila wadsworthia 3_1_6
Natural substrates and products: 2-sulfoacetaldehyde + NADH + H+ <=> isethionate + NAD+ [Bilophila wadsworthia, Bifidobacterium catenulatum subsp. kashiwanohense, Bilophila wadsworthia 3_1_6, Bifidobacterium catenulatum subsp. kashiwanohense PV20-2]; 2-sulfoacetaldehyde + NADPH + H+ <=> isethionate + NADP+ [Bifidobacterium catenulatum subsp. kashiwanohense, Bifidobacterium catenulatum subsp. kashiwanohense PV20-2]
Substrates and products: 2-sulfoacetaldehyde + NADH + H+ <=> isethionate + NAD+ (the reduction reaction direction is preferred by the enzyme) [Bifidobacterium catenulatum subsp. kashiwanohense, Bifidobacterium catenulatum subsp. kashiwanohense PV20-2]; 3-hydroxypropane-1-sulfonate + NAD+ -> ? + NADH + H+ [Bifidobacterium catenulatum subsp. kashiwanohense, Bifidobacterium catenulatum subsp. kashiwanohense PV20-2]; 3-hydroxypropane-1-sulfonate + NAD+ -> ? + NADH + H+ (low activity) [Bifidobacterium catenulatum subsp. kashiwanohense, Bifidobacterium catenulatum subsp. kashiwanohense PV20-2]; 3-hydroxypropionate + NAD+ -> ? + NADH + H+ [Bifidobacterium catenulatum subsp. kashiwanohense, Bifidobacterium catenulatum subsp. kashiwanohense PV20-2]; 3-hydroxypropionic acid + NAD+ -> ? + NADH + H+ (moderate to low activity) [Bifidobacterium catenulatum subsp. kashiwanohense]; isethionate + NAD+ <=> 2-sulfoacetaldehyde + NADH + H+ [Bifidobacterium catenulatum subsp. kashiwanohense, Bifidobacterium catenulatum subsp. kashiwanohense PV20-2]; isethionate + NADP+ <=> 2-sulfoacetaldehyde + NADPH + H+ [Bifidobacterium catenulatum subsp. kashiwanohense]; substrate specificity, no activity with ethanol, ethylene glycol, and ethanolamine [Bifidobacterium catenulatum subsp. kashiwanohense, Bifidobacterium catenulatum subsp. kashiwanohense PV20-2]; no substrates: ethanol, ethylene glycol, or ethanolamine [Bifidobacterium catenulatum subsp. kashiwanohense, Bifidobacterium catenulatum subsp. kashiwanohense PV20-2]
Cofactors: NADH/NAD+ is preferred before NADPH/NADP+ by the enzyme [Bifidobacterium catenulatum subsp. kashiwanohense]; enzyme accepts NADP+/NADPH, reaction of EC 1.1.1.313 [Bifidobacterium catenulatum subsp. kashiwanohense]; NAD+ [Bilophila wadsworthia, Bifidobacterium catenulatum subsp. kashiwanohense]; NADH [Bilophila wadsworthia, Bifidobacterium catenulatum subsp. kashiwanohense]; NADH (preferred cofactor) [Bifidobacterium catenulatum subsp. kashiwanohense]; NADP+ [Bifidobacterium catenulatum subsp. kashiwanohense]; NADPH [Bifidobacterium catenulatum subsp. kashiwanohense]
Metals and ions: Fe2+ (activates, can partially substitute for Zn2+) [Bifidobacterium catenulatum subsp. kashiwanohense]; catalytic activity of BkTauF is abolished by chelation with EDTA, and recovered up to 85% by addition of Zn2+ and 15% by addition of Fe2+, suggesting that the physiological metal cofactor for BkTauF is Zn2+ [Bifidobacterium catenulatum subsp. kashiwanohense]; Zn2+ [Bifidobacterium catenulatum subsp. kashiwanohense]; Zn2+ (required) [Bifidobacterium catenulatum subsp. kashiwanohense]
Inhibitors (-): EDTA (complete inhibition; complete loss of activity. Activity is recovered up to 85% by addition of Zn2+ and 15% by addition of Fe2+) [Bifidobacterium catenulatum subsp. kashiwanohense]
KM: Michaelis-Menten kinetics [Bifidobacterium catenulatum subsp. kashiwanohense]; 0.06 mM for NADH (pH 10.0, 30°C, recombinant wild-type enzyme) [Bifidobacterium catenulatum subsp. kashiwanohense]; 0.06 mM for NADH (pH 7.5, temperature not specified in the publication) [Bifidobacterium catenulatum subsp. kashiwanohense]; 0.08 mM for NAD+ (pH 10.0, 30°C, recombinant wild-type enzyme) [Bifidobacterium catenulatum subsp. kashiwanohense]; 0.08 mM for NAD+ (pH 10, temperature not specified in the publication) [Bifidobacterium catenulatum subsp. kashiwanohense]; 0.5 mM for 2-sulfoacetaldehyde (pH 10.0, 30°C, recombinant wild-type enzyme) [Bifidobacterium catenulatum subsp. kashiwanohense]; 0.5 mM for 2-sulfoacetaldehyde (pH 7.5, temperature not specified in the publication) [Bifidobacterium catenulatum subsp. kashiwanohense]; 0.73 mM for NADPH (pH 10.0, 30°C, recombinant wild-type enzyme) [Bifidobacterium catenulatum subsp. kashiwanohense]; 0.77 mM for NADP+ (pH 10.0, 30°C, recombinant wild-type enzyme) [Bifidobacterium catenulatum subsp. kashiwanohense]; 4.44 mM for isethionate (pH 10.0, 30°C, recombinant wild-type enzyme) [Bifidobacterium catenulatum subsp. kashiwanohense]; 4.44 mM for isethionate (pH 10, temperature not specified in the publication) [Bifidobacterium catenulatum subsp. kashiwanohense]
kcat: 0.8 s-1 for NADP+ (pH 10.0, 30°C, recombinant wild-type enzyme) [Bifidobacterium catenulatum subsp. kashiwanohense]; 0.97 s-1 for isethionate (pH 10.0, 30°C, recombinant wild-type enzyme) [Bifidobacterium catenulatum subsp. kashiwanohense]; 0.97 s-1 for isethionate (pH 10, temperature not specified in the publication) [Bifidobacterium catenulatum subsp. kashiwanohense]; 1.3 s-1 for NAD+ (pH 10.0, 30°C, recombinant wild-type enzyme) [Bifidobacterium catenulatum subsp. kashiwanohense]; 1.3 s-1 for NAD+ (pH 10, temperature not specified in the publication) [Bifidobacterium catenulatum subsp. kashiwanohense]; 18.67 s-1 for NADH (pH 10.0, 30°C, recombinant wild-type enzyme) [Bifidobacterium catenulatum subsp. kashiwanohense]; 18.67 s-1 for NADH (pH 7.5, temperature not specified in the publication) [Bifidobacterium catenulatum subsp. kashiwanohense]; 18.99 s-1 for NADPH (pH 10.0, 30°C, recombinant wild-type enzyme) [Bifidobacterium catenulatum subsp. kashiwanohense]; 22.83 s-1 for 2-sulfoacetaldehyde (pH 10.0, 30°C, recombinant wild-type enzyme) [Bifidobacterium catenulatum subsp. kashiwanohense]; 22.83 s-1 for 2-sulfoacetaldehyde (pH 7.5, temperature not specified in the publication) [Bifidobacterium catenulatum subsp. kashiwanohense]
kcat/KM: 0.22 mM-1 s-1 for isethionate (pH 10.0, 30°C, recombinant wild-type enzyme) [Bifidobacterium catenulatum subsp. kashiwanohense]; 0.22 mM-1 s-1 for isethionate (pH 10, temperature not specified in the publication) [Bifidobacterium catenulatum subsp. kashiwanohense]; 1.04 mM-1 s-1 for NADP+ (pH 10.0, 30°C, recombinant wild-type enzyme) [Bifidobacterium catenulatum subsp. kashiwanohense]; 15.8 mM-1 s-1 for NAD+ (pH 10, temperature not specified in the publication) [Bifidobacterium catenulatum subsp. kashiwanohense]; 16.25 mM-1 s-1 for NAD+ (pH 10.0, 30°C, recombinant wild-type enzyme) [Bifidobacterium catenulatum subsp. kashiwanohense]; 26.01 mM-1 s-1 for NADPH (pH 10.0, 30°C, recombinant wild-type enzyme) [Bifidobacterium catenulatum subsp. kashiwanohense]; 45.66 mM-1 s-1 for 2-sulfoacetaldehyde (pH 10.0, 30°C, recombinant wild-type enzyme) [Bifidobacterium catenulatum subsp. kashiwanohense]; 46.1 mM-1 s-1 for 2-sulfoacetaldehyde (pH 7.5, temperature not specified in the publication) [Bifidobacterium catenulatum subsp. kashiwanohense]; 301 mM-1 s-1 for NADH (pH 7.5, temperature not specified in the publication) [Bifidobacterium catenulatum subsp. kashiwanohense]; 311.17 mM-1 s-1 for NADH (pH 10.0, 30°C, recombinant wild-type enzyme) [Bifidobacterium catenulatum subsp. kashiwanohense]
Function: evolution (sulfoacetaldehyde reductase from the human gut fermenting bacterium Bifidobacterium kashiwanohense (BkTauF) belongs to the M-ADH family, but is distantly related to BwSarD (28% sequence identity), a sulfoacetaldehyde reductase from human gut sulfite-reducing bacterium Bilophila wadsworthia belonging to the metal-dependent alcohol dehydrogenase superfamily (M-ADH). Conservation of active site residues (D192, Q196, F252, T257, H261, F265 and H275) in close homologues of BkTauF) [Bifidobacterium catenulatum subsp. kashiwanohense]; evolution (sulfoacetaldehyde reductase SarD, from human gut sulfite-reducing bacterium Bilophila wadsworthia belongs to the metal-dependent alcohol dehydrogenase superfamily (M-ADH). Sulfoacetaldehyde reductase from the human gut fermenting bacterium Bifidobacterium kashiwanohense (BkTauF) belongs to the M-ADH family, but is distantly related to BwSarD (28% sequence identity)) [Bilophila wadsworthia]; metabolism (the enzyme is involved in a pathway for taurine dissimilation, in which isethionate is generated as an intermediate, and further degraded to acetate and H2S instead of being secreted) [Bilophila wadsworthia]; the BktauF structure and sequence shows conservation in secondary structure, and metal-coordinating residues except that Gln196 is atypical in the M-ADH family, with His being more common at that position. The putative isethionate-binding site adjacent to the catalytic Zn2+ is very open, which precluded molecular docking, active site structure analysis, overview. The position of isethionate is constrained by the requirements of the M-ADH catalytic mechanism, which requires coordination of the hydroxyl O-atom to Zn2+, and hydride transfer from C1 of isethionate to C4 of the NAD+. Phe252, Thr257 and Phe265 surrounding the active-site cavity are identified as potential substrate-interacting residues [Bifidobacterium catenulatum subsp. kashiwanohense]; physiological function (hydroxyethylsulfonate (isethionate (Ise)) is generated by the sulfoacetaldehyde reductases from human gut bacteria. Isethionate is thought to be derived from aminoethylsulfonate (taurine), as a byproduct of taurine nitrogen assimilation by certain anaerobic bacteria inhabiting the taurine-rich mammalian gut. Sulfoacetaldehyde reductases in Bifidobacteria have a possible role in isethionate production as a byproduct of taurine nitrogen assimilation) [Bilophila wadsworthia, Bifidobacterium catenulatum subsp. kashiwanohense]
Variants: F252A (site-directed mutagenesis, the mutant shows 78% reduced activity for isethionate oxidation compared to wild-type enzyme) [Bifidobacterium catenulatum subsp. kashiwanohense]; F252A (mutant retains approximately 28% of the wild-type activity) [Bifidobacterium catenulatum subsp. kashiwanohense]; F265A (almost complete loss of activity) [Bifidobacterium catenulatum subsp. kashiwanohense]; F265A (site-directed mutagenesis, the mutant shows highly reduced activity for isethionate oxidation compared to wild-type enzyme) [Bifidobacterium catenulatum subsp. kashiwanohense]; T257A (almost complete loss of activity) [Bifidobacterium catenulatum subsp. kashiwanohense]; T257A (site-directed mutagenesis, the mutant shows highly reduced activity for isethionate oxidation compared to wild-type enzyme) [Bifidobacterium catenulatum subsp. kashiwanohense]
Subunits: dimer (2 * 41000, SDS-PAGE) [Bifidobacterium catenulatum subsp. kashiwanohense]; homodimer (2 * 41000, recombinant enzyme, SDS-PAGE) [Bifidobacterium catenulatum subsp. kashiwanohense]
Molecular weight: 83000 Da (gel filtration) [Bifidobacterium catenulatum subsp. kashiwanohense]; 83000 Da (recombinant enzyme, gel filtration) [Bifidobacterium catenulatum subsp. kashiwanohense]
pH optimum: 7.5 (sulfoacetaldehyde reduction) [Bifidobacterium catenulatum subsp. kashiwanohense]; 10 (assay at) [Bifidobacterium catenulatum subsp. kashiwanohense]; 10 (isethionate oxidation) [Bifidobacterium catenulatum subsp. kashiwanohense]
Temperature optimum: 30 °C (assay at) [Bifidobacterium catenulatum subsp. kashiwanohense]
Crystal structure: purifed recombinant BkTauF in the apo form and in a binary complex with NAD+, hanging drop vapor diffusion method, mixing of 10 mg/ml protein in 20 mM Tris, pH 7.5, 200 mM KCl, 1 mM DTT, with reservoir solution containing 0.2 M ammonium acetate, 0.1 M Bis-Tris, pH 5.5, and 25% w/v PEG 3350, 22°C, method optimization, X-ray diffraction structure determination and analysis at 1.9 and 3.0 A resolution, respectively, molecular replacement using structure with PDB ID 1VHD as a search model, modeling [Bifidobacterium catenulatum subsp. kashiwanohense]; structures in the apo form and in a binary complex with NAD+ at 1.9 and 3.0 A resolution, respectively [Bifidobacterium catenulatum subsp. kashiwanohense]
Cloning: expression in Escherichia coli [Bifidobacterium catenulatum subsp. kashiwanohense]; gene sarD, genetic structure [Bilophila wadsworthia]; gene tauF, genetic structure, sequence comparisons, recombinant expression as His6-MBP-tagged enzyme in Escherichia coli strain BL21(DE3) from HMT-GGG-BkTauF plasmid [Bifidobacterium catenulatum subsp. kashiwanohense]
Purification: recombinant His6-MBP-tagged enzyme from Escherichia coli strain BL21(DE3) by streptomycin sulfate, dialysis, amylose affinity chromatography, followed by MBP-tag cleavage through TEV protease, dialysis, and nickel affinity chromatography, anion exchange chromatography, and gel filtration [Bifidobacterium catenulatum subsp. kashiwanohense]

Liu, J.; Wei, Y.; Ma, K.; An, J.; Liu, X.; Liu, Y.; Ang, E.; Zhao, H.; Zhang, Y. Mechanistically diverse pathways for sulfoquinovose degradation in bacteria (2021), ACS Catal., 11, 14740-14750 .
Organisms: Clostridium sp. MSTE9
Natural substrates and products: 2-sulfoacetaldehyde + NADH + H+ <=> isethionate + NAD+; isethionate + NAD+ <=> 2-sulfoacetaldehyde + NADH + H+
Function: evolution (in diverse anaerobic bacteria including Firmicutes, Tenericutes, Spirochaetes, and Thermotogae bacteria, a sulfoquinone degradation pathway contains a mutarotase SqvB, an isomerase SqvD, a transketolase SqwGH, a homologue of ribose-5-phosphate isomerase SqwI, a metal-dependent alcohol dehydrogenase SqwF, and a member of the sulfite/sulfonate exporter family SqwE. This suggests a pathway involving isomerization of sulfoquinone to 6-deoxy-6-sulfofructose by SqvD, cleavage of 6-deoxy-6-sulfofructose by SqwGH, reduction of an aldehyde-containing sulfonate by SqwF, followed by export of the sulfonate end-product by SqwE)

Enzyme: EC 1.1.1.433: sulfoacetaldehyde reductase (NADH).
Synonyms: AH68_00250, BkTauF, BwSarD, HMPREF0179_02714, sarD, sqwF, tauF
KEGG pathways: Taurine and hypotaurine metabolism
MetaCyc pathways: sulfoacetaldehyde degradation III; sulfoacetaldehyde degradation IV; sulfoquinovose degradation V
Xing 2019, Protein: sarD (E5Y946) [Bilophila wadsworthia, Bilophila wadsworthia 3_1_6]
Xing 2019, Names used: tauF [Bilophila wadsworthia]
Peck 2019, Protein: sarD (E5Y946) [Bilophila wadsworthia, Bilophila wadsworthia 3_1_6]
Peck 2019, Names used: HMPREF0179_02714 [Bilophila wadsworthia]; sarD [Bilophila wadsworthia]; tauF [Bilophila wadsworthia]
Zhou 2019, Protein: A0A0A7I0A5 [Bifidobacterium catenulatum subsp. kashiwanohense, Bifidobacterium catenulatum subsp. kashiwanohense PV20-2]; sarD (E5Y946) [Bilophila wadsworthia, Bilophila wadsworthia 3_1_6]
Zhou 2019, Names used: AH68_00250 [Bifidobacterium catenulatum subsp. kashiwanohense]; BkTauF [Bifidobacterium catenulatum subsp. kashiwanohense]; BwSarD [Bilophila wadsworthia]; sarD [Bifidobacterium catenulatum subsp. kashiwanohense, Bilophila wadsworthia]; tauF [Bifidobacterium catenulatum subsp. kashiwanohense, Bilophila wadsworthia]
Liu 2021, Names used: sqwF